Signalling family: PECAM1 signalling
Organism: Mus musculus
Source: CellChatDB v2

Ligand -> receptor pairs (+ joins subunits):
Pecam1 -> Pecam1 (cell-cell contact; KEGG: mmu04514)
Pecam1 -> Cd177 (cell-cell contact; PMID 17580308)

Ligand-side genes: Pecam1 (Platelet endothelial cell adhesion molecule)
Receptor genes: Cd177 (CD177 antigen); Pecam1 (Platelet endothelial cell adhesion molecule)